A KEGG ortholog group

Reactions catalysed:
- Stearoyl-CoA + NADPH + H+ + Oxygen <=> Oleoyl-CoA + NADP+ + 2 H2O (R12048)

Pathways:
- Biosynthesis of unsaturated fatty acids (map01040)
- Metabolic pathways (map01100)
- Fatty acid metabolism (map01212)

This ortholog is stearoyl-CoA 9-desaturase NADPH oxidoreductase.
KEGG ortholog K22770

Genes in model organisms:
- Mycobacterium tuberculosis H37Rv: Rv3230c
- Pseudomonas aeruginosa PAO1: PA4889

Cross-references:
- COG: COG1018 COG0633

References:
- Chang Y and Fox BG. Identification of Rv3230c as the NADPH oxidoreductase of a two-protein DesA3 acyl-CoA desaturase in Mycobacterium tuberculosis H37Rv. Biochemistry 45:13476-86 (2006) doi:10.1021/bi0615285
